Automatic matches of the figure's words to Homo sapiens gene names (unchecked): IL3, IGF1, NGF, FLT3, EGF, MDM2, MST1, CTNNB1, EGFR

Caption: FOXO proteins are involved in multiple signaling pathways that control cell proliferation, apoptosis, survival, and immune functions in response to external and internal stimuli. Stimulated growth factors (insulin or insulin-like growth factor I) and their receptors (such as epidermal growth factor receptor) lead to activation of ERK (A), Akt (B) and CDK2 (C) through RAS and phosphoinositide 3-kinase–dependent phosphorylation of FOXOs. ERK and Akt-mediated phosphorylation of FOXO proteins inhibit transcription of the gene that promote apoptosis (Bim, FasL, and TRAIL) and cell cycle arrest (p27, p21, and c-myc) by exporting FOXO proteins to cytoplasm and inducing ubiquitination and proteosomal degradation. Akt-mediated phosphorylation allows FOXOs cytoplasmic retention through 14-3-3 protein binding, whereas ERK pathway activation leads to FOXO ubiquitination through MDM2 binding. Similarly, tumor necrosis factor α (TNFα) stimulates IKK, which phosphorylates FOXO and thus promote cytoplasmic retention. FOXOs phosphorylation by CDKs also leads to cytoplasmic localization. However, this activity is abolished on any DNA damage, leading to the activation of CHK1 and CHK2. In case of any oxidative stress, FOXO proteins translocate back to the nucleus with the help of c-Jun-NH2-kinase (JNK)–dependent and MST1 phosphorylation (D) and on interaction with β-catenins.
Paper: Highly Phosphorylated FOXO3A Is an Adverse Prognostic Factor in Acute Myeloid Leukemia. Steven M. Kornblau, et al. Clin Cancer Res. ;16(6):1865-1874. PMC3385949, F1
Pathway figure: FOXO proteins are involved in multiple signaling pathways that control cell proliferation, apoptosis, survival, and immune functions in response to external and internal stimuli
